Organism: Homo sapiens

Regulation collected from pathway and interaction resources:
- Binding partners, no direction known: STT3B [BioGRID, HINT; PMID 28720733, 31831667, 35271311]

Intercellular roles and location: intracellular, plasma membrane, receptor, transmembrane

Target: MAGT1
Identifier: Q9H0U3
Protein name: Dolichyl-diphosphooligosaccharide--protein glycosyltransferase subunit MAGT1